Candidate Homo sapiens genes, from OCR of the figure and alias matching: AN, PTEN, PDCD4
Candidate Mus musculus genes, from OCR of the figure and alias matching: Pten, Pdcd4, Fasl

Caption: Schematic overview of miRNA‐mediated regulation in key biological processes. This illustration provides a comprehensive view of the diverse functions of microRNAs, which govern various biological processes, highlighting their profound significance within the complex web of gene expression and cellular function. The central element represents miRNAs, depicted as crucial modulators of the process. In the realm of development, miRNAs are indispensable. They fine‐tune diverse processes during embryogenesis to ensure the proper formation of tissues and organs. In organogenesis, they steer organ growth and patterning by targeting essential genes. Postnatally, they continue to impact processes such as tissue remodeling, neurodevelopment, and immune maturation. Concerning cell proliferation and differentiation, miRNAs play a vital regulatory role. They can either enhance or inhibit cell proliferation by targeting genes associated with the cell cycle and apoptosis. In differentiation, they trigger or suppress the expression of factors that determine cell fate. In apoptosis, miRNAs play multiple roles. They can directly target apoptotic genes, regulate signaling pathways involved in apoptosis, and epigenetically modulate apoptosis by targeting enzymes related to DNA methylation and histone modification. miRNAs also have a significant role in metabolism. They regulate glucose metabolism by targeting genes involved in uptake, glycolysis, and insulin signaling. They target genes related to lipid metabolism, specifically those involved in the synthesis, oxidation, and transport of lipids. They balance intake and expenditure in energy homeostasis by targeting relevant genes
Paper: Advances in miRNA research: Unraveling the complexities of gene regulation. Jiawei Zheng, et al. Animal Model Exp Med. 2025 Oct;8(10). PMC12660504, F1
Pathway figure: MiRNA‐mediated regulation in key biological processes
